Family 9.B.479 (TC 9.B.479)

Transporter Classification Database family. Class 9: Incompletely Characterized Transport Systems; subclass 9.B: Putative transport proteins. 5 transport systems.

9.B.479.1.1  
  Protein: CCG95658.1 - putative Adenylyl cyclase class-3/4/guanylyl cyclase - Marinobacter hydrocarbonoclasticus ATCC 49840 - 4 TMS

9.B.479.1.2  
  Protein: OUT43426 - OUT43426.1 MAG: hypothetical protein CBB73_06335 - Pelagibacteraceae bacterium TMED13 - 5 TMS

9.B.479.1.3  
  Protein: CZT99751.1 - adenylyl cyclase alpha - Plasmodium falciparum 3D7 - 3 TMS

9.B.479.1.4  
  Protein: BD_RS05120 (Q6MNW4) - Adenylate cyclase - Bdellovibrio bacteriovorus (strain ATCC 15356 / DSM 50701 / NCIB 9529 / HD100) - 3 TMS

9.B.479.1.5  
  Protein: M4VDZ8 - Uncharacterized protein - Bdellovibrio exovorus JSS - 7 TMS